# Cbln1
Organism: Mus musculus
Protein name: Cerebellin-1

Ligands in cell-cell communication lists:
Nrxn1 (Neurexin-1): listed by ConnectomeDB2025; PMID 20537373